Candidate Homo sapiens genes, from OCR of the figure and alias matching: ABCD1, ALDH1A1, ALDOC, ALDOB, BDH1, BDH2, AMY1A, AMY1B, AMY1C, MYCBP

Caption: The metabolic pathway of higher alcohols (the dotted line represents the pathway created by the introduction of the exogenous gene aldB/aldC encoding α-acetolactate decarboxylase)
Paper: Research on Engineering the Saccharomyces uvarum for Constructing a High Efficiency to Degrade Malic Acid and Low Yield of Diacetyl Biosynthesis Pathway. Ping Li, et al. Foods. 2024 Oct;13(19). PMC11475695, F2
Pathway figure: Research on Engineering the Saccharomyces uvarum for Constructing a High Efficiency to Degrade Malic Acid and Low Yield of Diacetyl Biosynthesis Pathway
